Curated chemical-gene interactions, Comparative Toxicogenomics Database
Organism: Pimephales promelas

The compound affects the expression of protein:
- A2M, AOC1, APOBA, APOBB.1, C3, FGB, FGG, GAPDH, SHBG, TF (PMID 24072461)

The compound results in decreased expression of mRNA:
- VTG1, VTG3 (PMID 16464498)

The compound binds to protein:
- AR (PMID 15597887)

The compound affects the expression of mRNA:
- CYP11A (PMID 25564424)

Compound: Trenbolone Acetate (MeSH D014204)
